Organism: Homo sapiens
Source: DisGeNet, disease

Members (20):
1. AGRN, ALG14, ALG2, CHAT, CHRNB1, CHRND, CHRNG, COL13A1, DPAGT1, GFPT1, LRP4, MYO9A, PREPL, SCN4A, SLC18A3, SLC25A1, SLC5A7, SNAP25, SYT2, VAMP1

Category: Congenital Myasthenic Syndromes, Presynaptic